Reaction: CTP + N-MocA-C-MobA <-> Enzyme-ligand complex (SABIO-RK)

Escherichia coli: molybdenum cofactor cytidylyltransferase (EC 2.7.7.76), mobA (P32173), mocA (Q46810). Source: Molybdopterin dinucleotide biosynthesis in Escherichia coli: identification of amino acid residues of molybdopterin dinucleotide transferases that determine specificity for binding of guanine or cytosine nucleotides (PMID 21081498).
  CTP + N-MocA-C-MobA => Enzyme-ligand complex; cofactor Mg2+
  values for mutant fusion of N-terminal MocA domain and C-terminal MobA domain, pH 7.2, 4.0 °C: Km(CTP) 7.1e-07 M